An enzyme

Reaction:
  3 malonyl-CoA + 4-coumaroyl-CoA = 4 CoA + naringenin chalcone + 3 CO2

Reactions in KEGG:
  Cinnamoyl-CoA + 3 Malonyl-CoA <=> Pinocembrin chalcone + 4 CoA + 3 CO2 (R07987)
  Caffeoyl-CoA + 3 Malonyl-CoA <=> Eriodictyol chalcone + 4 CoA + 3 CO2 (R07988)
  Feruloyl-CoA + 3 Malonyl-CoA <=> Homoeriodictyol chalcone + 4 CoA + 3 CO2 (R07989)
  Dihydro-4-coumaroyl-CoA + 3 Malonyl-CoA <=> Phloretin + 4 CoA + 3 CO2 (R12117)
  1-Methylpyrrolinium + 2 Malonyl-CoA + H2O <=> 4-(1-Methyl-2-pyrrolidinyl)-3-oxobutanoate + 2 CoA + 2 CO2 + H+ (R12915)
  p-Coumaroyl-CoA + 3 Malonyl-CoA <=> Naringenin chalcone + 4 CoA + 3 CO2 (R01613)

Substrates:
  malonyl-CoA; 4-coumaroyl-CoA

Products:
  CoA; naringenin chalcone; CO2

Pathways:
  Flavonoid biosynthesis (map00941)
  Metabolic pathways (map01100)
  Biosynthesis of secondary metabolites (map01110)

This enzyme is chalcone synthase.
EC 2.3.1.74
Class: Transferases > Acyltransferases > Transferring groups other than aminoacyl groups
Systematic name: malonyl-CoA:4-coumaroyl-CoA malonyltransferase (cyclizing)
Also called: naringenin-chalcone synthase; flavanone synthase; 6'-deoxychalcone synthase; chalcone synthetase; DOCS; CHS

Comment:
  The enzyme catalyses the first committed step in the biosynthesis of flavonoids. It can also act on dihydro-4-coumaroyl-CoA, forming phloretin.

Orthologs:
  chalcone synthase (CHS, K00660): Arabidopsis TT4

History:
  EC 2.3.1.74 created 1984, modified 2018

References:
  Ayabe S et al. NAD(P)H-dependent 6'-deoxychalcone synthase activity in Glycyrrhiza echinata cells induced by yeast extract. Arch Biochem Biophys 261:458-62 (1988) PMID:3355160
  Heller W and Hahlbrock K. Highly purified "flavanone synthase" from parsley catalyzes the formation of naringenin chalcone. Arch Biochem Biophys 200:617-9 (1980) PMID:7436427
  Yahyaa M et al. Characterization of three chalcone synthase-like genes from apple (Malus x domestica Borkh.). Phytochemistry 140:125-133 (2017) PMID:28482241
